Subunit: SCAMP1
Organism: Homo sapiens

Complexes listed under this subunit:
- SCAMP1-SCAMP2 complex: SCAMP1, SCAMP2 [CORUM, Compleat; PMID 9224770]